Pathway: 2-deoxy-D-ribose 1-phosphate degradation
Organism: Mycolicibacterium paratuberculosis (strain ATCC BAA-968 / K-10) (Mycobacterium paratuberculosis)

Class: Carbohydrate degradation

Sub-pathway: D-glyceraldehyde 3-phosphate and acetaldehyde from 2-deoxy-alpha-D-ribose 1-phosphate
Step 2 of 2: Deoxyribose-phosphate aldolase, gene deoC (MAP_3971), UniProt Q73SV2, EC 4.1.2.4
  2-deoxy-D-ribose 5-phosphate = D-glyceraldehyde 3-phosphate + acetaldehyde [RHEA:12821]
  Location: Cytoplasm
  Function: Catalyzes a reversible aldol reaction between acetaldehyde and D-glyceraldehyde 3-phosphate to generate 2-deoxy-D-ribose 5-phosphate.
  Evidence for the pathway: by sequence model
